Reaction: diphosphate + AMP + myristoyl-[acyl-carrier protein] = tetradecanoate + ATP + ACP
Not balanced or not checked.
Compounds:
- diphosphate (MNXM11; chebi:33019), HO7P2, charge -3, SMILES [H]OP(=O)([O-])OP(=O)([O-])[O-]
- AMP (MNXM728294; chebi:456215), C10H12N5O7P, charge -2, SMILES NC1=NC=NC2=C1N=CN2[C@@H]1O[C@H](COP(=O)([O-])[O-])[C@@H](O)[C@H]1O
- myristoyl-[acyl-carrier protein] (MNXM728548; chebi:50651), C14H27OS*, charge 0, SMILES [*]SC(=O)CCCCCCCCCCCCC
- tetradecanoate (MNXM314; chebi:30807), C14H27O2, charge -1, SMILES CCCCCCCCCCCCCC(=O)[O-]
- ATP (MNXM3; chebi:30616), C10H12N5O13P3, charge -4, SMILES NC1=NC=NC2=C1N=CN2[C@@H]1O[C@H](COP(=O)([O-])OP(=O)([O-])OP(=O)([O-])[O-])[C@@H](O)[C@H]1O
- ACP (MNXM740696; seedM:cpd11493)

The same reaction in each source database:
- ModelSEED: ATP + Myristic acid + ACP = PPi + AMP + H+ + Myristoyl-ACP

Names: myristate-[acyl-carrier-protein] ligase; RXN-13266.c; acyl-[acyl-carrier-protein] synthetase (n-C14:0); long-chain-fatty-acid--[acyl-carrier-protein] ligase
EC numbers: 6.2.1.20 (long-chain-fatty-acid--[acyl-carrier-protein] ligase)
Source identifiers: ModelSEED rxn08014
MetaNetX MNXR151221
